MNXR203483: reaction in the MetaNetX namespace

Reaction: CO2 (MNXM13) + (Z)-2-aminoethene-1-SO-thioperoxol (MNXM1411922) + H2O (WATER) = O2 (MNXM735438) + L-cysteine (MNXM738068)
Mass and charge balanced.
Compounds:
- CO2 (MNXM13; chebi:16526), CO2, charge 0, SMILES O=C=O
- (Z)-2-aminoethene-1-SO-thioperoxol (MNXM1411922; chebi:231967), C2H5NOS, charge 0, SMILES N/C=C\SO
- H2O (WATER; mnx:WATER), H2O, charge 0, SMILES [H]O[H]
- O2 (MNXM735438; chebi:15379), O2, charge 0, SMILES O=O
- L-cysteine (MNXM738068; chebi:35235), C3H7NO2S, charge 0, SMILES [NH3+][C@@H](CS)C(=O)[O-]

The same reaction in each source database:
- Rhea 82007: L-cysteine + O2 = (Z)-2-aminoethene-1-SO-thioperoxol + CO2 + H2O
